Type: protein
Organism: Homo sapiens

Targets:
[this protein] up-regulates the quantity of D-glyceraldehyde 3-phosphate(2-) (small molecule) by chemical modification. PMID 25229427
[this protein] up-regulates the quantity of acetaldehyde (small molecule) by chemical modification. PMID 25229427
[this protein] down-regulates the quantity of 2-deoxy-D-ribofuranose 5-phosphate(2-) (small molecule) by chemical modification. PMID 25229427

Regulator: DERA
Identifier: Q9Y315
Protein name: Deoxyribose-phosphate aldolase